Curated chemical-gene interactions, Comparative Toxicogenomics Database
Organism: Cavia porcellus

The compound results in decreased expression of protein:
- FCGR2B (PMID 10075867)

Compound: Sulpiride (MeSH D013469)
